MNXR145398: L-amino acid ligase (Ala-Ser)

Reaction: L-alanine + ATP + L-serine = ADP + Ala-Ser + phosphate
Not balanced or not checked.
Compounds:
- L-alanine (MNXM1105732; chebi:57972), C3H7NO2, charge 0, SMILES C[C@H]([NH3+])C(=O)[O-]
- ATP (MNXM3; chebi:30616), C10H12N5O13P3, charge -4, SMILES NC1=NC=NC2=C1N=CN2[C@@H]1O[C@H](COP(=O)([O-])OP(=O)([O-])OP(=O)([O-])[O-])[C@@H](O)[C@H]1O
- L-serine (MNXM737787; chebi:33384), C3H7NO3, charge 0, SMILES [NH3+][C@@H](CO)C(=O)[O-]
- ADP (MNXM40333; chebi:456216), C10H12N5O10P2, charge -3, SMILES NC1=NC=NC2=C1N=CN2[C@@H]1O[C@H](COP(=O)([O-])OP(=O)([O-])[O-])[C@@H](O)[C@H]1O
- Ala-Ser (MNXM731009; seedM:cpd15591)
- phosphate (MNXM9; chebi:43474), HO4P, charge -2, SMILES [H]OP(=O)([O-])[O-]

The same reaction in each source database:
- ModelSEED rxn09936 (L-amino acid ligase (Ala-Ser); LAAL7): ATP + L-Alanine + L-Serine = ADP + Phosphate + H+ + Ala-Ser
